Organism: Homo sapiens
Source: CORUM
Cell line: HEK293 cells; COS-7 cells
Purification: fluorescent resonance energy transfer; enzyme linked immunosorbent assay
Reference: PMID 20054210

Subunits (2):
- GHSR (growth hormone secretagogue receptor): Growth hormone secretagogue receptor type 1
- MC3R (melanocortin 3 receptor): Melanocortin receptor 3

Complex: GHSR-MC3R complex
Melanocortin 3 and 4 receptors (MC3R and MC4R) are known to play an essential role in hypothalamic weight regulation.
Functions: melanocortin receptor activity; plasma membrane; G protein-coupled receptor signaling pathway
Disease: Mutations in the MC3R are a rare cause of obesity.
